DNA replication

Organism: Bacillus subtilis 168
Source: SubtiWiki functional category

Genes and their functions:
- arrA (new_24_297_c): control of the dnaA-dnaN operon
   product: antisense RNA repressor of dnaA
   reaction: binding to the dnaA mRNA [PMID 40367294]
- ccrZ (BSU_29920): control of DNA replication
   product: activator of dnaA-dependent initiation of DNA replication
- dnaA (BSU_00010): DNA replication
   product: replication initiation protein
   reaction: binds multiple regions in the oriC region, required for recruitment of proteins needed to load the replicative helicase dnaC; binds to a pair of double-stranded DNA binding sites (dnaA‐boxes) that guide the protein onto adjacent ssDNA binding motifs (dnaA‐trios) where the protein assembles into an oligomer that stretches DNA to promote origin unwinding [PMID 34197592]
   effectors: sirA displaces dnaA from the replication origin [PMID 19682252]; yabA inhibits co-operative binding of DnaA to the oriC DNA [PMID 21895792]; DnaA helix formation (and thus replication initiation) is inhibited by the interaction of either parA, yabA or dnaN with the AAA domain of DnaA [PMID 23909787, 22286949]; interaction with dnaD inhibits the ability of dnaA to cooperatively bind to DNA [PMID 22821970]; DNA gyrase (gyrA-gyrB) inhibits association of DnaA with oriC [PMID 29396913]
   localization: throughout the cytoplasm [PMID 10844689]; co-localizes with the origin region and replication forks throughout the cell cycle [PMID 28166228]
   essential: yes
- dnaB (BSU_28990): DNA replication
   product: helicase loader, initiation of chromosome replication/ membrane attachment protein
   reaction: binds double-stranded DNA and co-loads the replicative helicase [PMID 32817095]
   localization: Membrane-proximal (Spotty) [PMID 16479537]; forms foci, close to oriC [PMID 10844689]
   essential: yes
- dnaC (BSU_40440): DNA replication
   product: replicative DNA helicase
   EC: 3.6.4.12
   reaction: stimulates dnaG primase activity [PMID 23563155]; ATP + H2O => ADP + H+ + phosphate (according to UniProt)
   localization: Cytoplasm (Homogeneous) [PMID 16479537]
   essential: yes
- dnaD (BSU_22350): DNA replication
   product: initiation of chromosome replication
   reaction: binds a ssDNA motif in oriC [PMID 37093985]; dnaD-mediated untwisting of the DNA stimulates nth endonuclease activity at AP sites [PMID 21954439]; required for the assembly of the replicative helicase dnaC at the origin of replication [PMID 22821970]; interaction with dnaA inhibits the ability of dnaA to bind cooperatively to DNA [PMID 22821970]
   localization: Membrane-proximal (Spotty) [PMID 16479537]
   essential: yes
- dnaE (BSU_29230): DNA replication(lagging strand)
   product: lagging strand DNA polymerase III (alpha subunit)
   EC: 2.7.7.7
   reaction: 2'-deoxyribonucleoside 5'-triphosphate + DNA(n) => diphosphate + DNA(n+1) (according to UniProt); required for bacteriophage SPP1 replication [PMID 23268446]
   localization: forms foci, the foci dissappear after the formation of DNA mismatches in a mutS-dependent manner or after DNA replication arrest [PMID 21958350]; cytoplasm (according to Swiss-Prot)
   essential: yes
- dnaG (BSU_25210): DNA replication
   product: DNA primase
   EC: 2.7.7.-
   reaction: synthesis of RNA primers that initiate leading and lagging strand DNA synthesis; required for bacteriophage SPP1 replication [PMID 23268446]
   effectors: the enzymatic activity is inhibited by (p)ppGpp during the stringent response, (p)ppGpp prevents DnaG from binding to replication forks and strongly inhibits primer extension [PMID 34389317, 33504660, 17350574]; dnaG primase activity is stimulated by dnaC [PMID 23563155]
   localization: Cytoplasm (Homogeneous) [PMID 16479537]
   essential: yes
- dnaI (BSU_28980): DNA replication
   product: primosome component (helicase loader)
   localization: cell membrane (according to Swiss-Prot), Cytoplasm (Homogeneous) [PMID 16479537] forms foci, close to oriC [PMID 10844689]
   essential: yes
- dnaN (BSU_00020): DNA replication, DNA repair
   product: DNA polymerase  III (beta subunit), beta clamp
   EC: 2.7.7.7
   reaction: dnaN overexpression or release from the replisome decreases association of yabA with oriC, increases association of dnaA with oriC [PMID 21895792]; recruits mutS to the site of DNA replication (replisome) [PMID 23228104]; required for bacteriophage SPP1 replication [PMID 23268446]; inhibits oligomerization and helix formation of dnaA [PMID 23909787]
   localization: nucleoid (mid-cell spot) [PMID 9822387] [PMID 16479537]; forms large assemblies on DNA, called clamp zones [PMID 21419346]; forms foci [PMID 21958350]
   essential: yes
- dnaX (BSU_00190): DNA replication
   product: DNA polymerase  III (gamma and tau subunits)
   EC: 2.7.7.7
   reaction: deoxyribonucleoside 5'-triphosphate + DNA(n) => diphosphate + DNA(n+1) (according to UniProt); required for bacteriophage SPP1 replication [PMID 23268446]
   localization: forms foci [PMID 21958350]; Nucleoid (Mid-cell) [PMID 16479537]
   essential: yes
- fenA (BSU_22010): removal of RNA from Okazaki fragments
   product: 5′-3′ flap endonuclease
   reaction: removal of RNA from Okazaki fragments [PMID 37146086, 30670546]; magnesium-dependent exonuclease, shows highest binding affinity to 5′ overhangs in dsDNA [PMID 31251806]
   cofactors: Mg2+ [PMID 31251806]
   localization: recruited to replication forks after induction of DNA damage [PMID 31251806]; recruited to the replication forks [PMID 39195267]
- hbs (BSU_22790): DNA packaging, regulation of nucleoid compaction, required for the initiation of DNA replication
   product: non-specific DNA-binding protein Hbsu
   reaction: binds to curved DNA without apparent sequence specificity [PMID 9894920]; binds to abasic DNA lesions [PMID 37250769]; condenses the bacterial chromosome [PMID 9068655]; hbs-mediated untwisting of the DNA stimulates nth endonuclease activity at AP sites [PMID 21954439]; plays an essential role in the initiation of DNA replication, likely acting to promote origin melting by dnaA, but also has a second dnaA-independent essential function [PMID 35546541]
   effectors: acetylation by yfmK on Lys-80 inhibits DNA binding and nucleoid compaction [PMID 30808761]
   modification: phosphorylated on Arg-61 [PMID 22517742]; phosphorylation on Thr-4 [PMID 17218307]; can be acetylated on Lys-3, Lys-18, Lys-37, Lys-41, Lys-75, Lys-80, and Lys-86 [PMID 27376153], acetylation on Lys-41 results in increased expression of sporulation genes [PMID 41209742]; acetylation by yfmK on Lys-80 inhibits DNA binding and nocleoid compaction [PMID 30808761]; may be acetylated by ydgE on Lys-41 and Lys-86 [PMID 30808761]
   localization: uniformly associated with the nucleoid in vegetative cells and forespores [PMID 21085634, 9068655, 10715001]
   essential: yes
- holA (BSU_25560): DNA replication
   product: DNA polymerase III, delta subunit
   EC: 2.7.7.7
   reaction: required for bacteriophage SPP1 replication [PMID 23268446]
   localization: Nucleoid (Mid-cell) [PMID 16479537]
   essential: yes
- holB (BSU_00310): DNA replication
   product: DNA polymerase III (delta subunit)
   EC: 2.7.7.7
   reaction: deoxyribonucleoside 5'-triphosphate + DNA(n) => diphosphate + DNA(n+1) (according to UniProt); required for bacteriophage SPP1 replication [PMID 23268446]
   localization: forms foci [PMID 21958350]; cytoplasm (homogeneous) [PMID 16479537]
   essential: yes
- ligA (BSU_06620): replication
   product: DNA ligase (NAD-dependent)
   EC: 6.5.1.2
   reaction: NAD(+) + (deoxyribonucleotide)(n)-3'-hydroxyl + 5'-phospho-(deoxyribonucleotide)(m) => (deoxyribonucleotide)(n+m) + AMP + beta-nicotinamide D-nucleotid (according to UniProt)
   essential: yes
- ligB (BSU_20500): phage SP-beta replication
   product: DNA ligase (ATP-dependent)
- polA (BSU_29090): DNA replication
   product: DNA polymerase I
   EC: 2.7.7.7
   reaction: has DNA polymerase and 5'-3' exonuclease activity, but no 3'-5' exonuclease activity [PMID 16045613]; maturation of Okazaki fragments (together with RNase HIII) [PMID 30670546]; 2'-deoxyribonucleoside 5'-triphosphate + DNA(n) => diphosphate + DNA(n+1) (according to UniProt)
   localization: recruited to replication forks after induction of DNA damage [PMID 31251806]; recruited to the replication forks [PMID 39195267]
- polC (BSU_16580): DNA replication
   product: DNA polymerase III (alpha subunit)
   EC: 2.7.7.7
   reaction: 2'-deoxyribonucleoside 5'-triphosphate + DNA(n) => diphosphate + DNA(n+1) (according to UniProt); required for bacteriophage SPP1 replication [PMID 23268446]
   localization: forms foci [PMID 21958350]; about three molecules of PolC at each replication fork [PMID 28002733]
   essential: yes
- priA (BSU_15710): DNA replication initiation
   product: primosomal replication factor Y
   EC: 3.6.4.-
   reaction: binds stalled replication forks and initiates fork restart allowing for chromosomes to be fully duplicated under stressful conditions [PMID 35007156]; binds to abasic DNA lesions [PMID 37250769]
   essential: yes
- recD2 (BSU_27480): replication fork progression, control of recA activity
   product: 5'-3' DNA helicase
   EC: 3.6.4.12
   reaction: ATP + H2O => ADP + H+ + phosphate, the activity is ssDNA-dependent [PMID 40479711]; binds to unstructured ssDNA regions larger than 20 nucleotides [PMID 40479711]; translocates with high processivity on unstructured ssDNA [PMID 40479711]; recA polymerized on tailed SPP1 duplex intermediates invades a homologous region in another incomplete molecule, and in concert with recD2 helicase, reconstitutes a complete linear phage genome with redundant regions at the ends of the molecule [PMID 31876108]
- recJ (BSU_27620): replication fork maintenance
   product: single-strand DNA-specific exonuclease
   cofactors: Mn2+ [PMID 27058167]
   localization: associated with the replisome [PMID 21170359]; bound to replication forks, but also assembles at many sites on the nucleoid upon DNA damage induction [PMID 30401797]
- recQ (BSU_19220): replication fork maintenance
   product: ATP-dependent DNA helicase
   reaction: unwinds covalently closed ds DNA (in complex with SSB) [PMID 10360177]; RecQ controls Topo III (de)catenation activity [PMID 11497238, 10360177]; ATP + H2O => ADP + H+ + phosphate (according to UniProt)
   localization: associated with the replisome [PMID 17853894]
- rnhB (BSU_16060): endonucleolytic cleavage of RNA in RNA-DNA hybrid molecules
   product: RNase HII
   EC: 3.1.26.4
   reaction: Endonucleolytic cleavage to 5'-phosphomonoester (according to UniProt); incises DNA-RNA duplexes at aingle rNMPs [PMID 29078353]; removal of single rNMPs incorporated into DNA by DNA polymerase during DNA replication  [PMID 23882084]
   cofactors: Mg2+, Mn2+ [PMID 29084857]
   localization: recruited to the replication forks [PMID 39195267]
- rnhC (BSU_28620): endonucleolytic cleavage of RNA in RNA-DNA hybrid molecules, processing of R-loops, maturation of Okazaki fragments
   product: Mn2+-dependent RNase HIII
   EC: 3.1.26.4
   reaction: maturation of Okazaki fragments (removal of RNA) (together with DNA polymerase I) [PMID 30670546]; Endonucleolytic cleavage to 5'-phosphomonoester (according to UniProt)
   cofactors: Mn2+ [PMID 29084857]
   localization: recruited to the replication forks [PMID 39195267]
- rtp (BSU_18490): replication termination
   product: replication terminator protein
   reaction: binds to nine termination sites spanning 430 kb of the replication terminus region [PMID 9642188]
   localization: cytoplasm (according to Swiss-Prot); forms a single focus, clusters of foci, or multiple foci spanning the bilobed nucleoid, consistent with the terminus region [PMID 25071173]
- sirA (BSU_17900): control of chromosome copy number
   product: inhibitor of DNA replication
   reaction: interacts with domain I of dnaA and displaces it from the replication origin, resulting in inhibition of replication [PMID 19682252]; interacts with domain III of dnaA to facilitate parA-dependent oriC capture in the forespore [PMID 27489185]; interaction with dnaA prevents the dnaA-dnaD interaction [PMID 36416272]
   localization: accumulates at the replisome in sporulating cells (perhaps in dnaA-dependent manner) [PMID 25041308]
- ssbA (BSU_40900): DNA replication, DNA repair/ recombination
   product: single-strand DNA-binding protein
   reaction: SsbA inhibits ssDNA phosphorylase activity of pnpA [PMID 21859751]; SsbA co-assembles onto ssbB-coated ssDNA [PMID 22373918]; important for recA DNA repair center assembly by recruiting recO and recR to the replisome [PMID 24891441]; recA-ATP in concert with dprA and ssbA catalyzes DNA strand exchange, with ssbB as an accessory factor [PMID 25138221]; inhibits stable recA nucleation and polymerization on ssDNA [PMID 28911099]; the ssbA-dprA mediator loads recA onto any fragmented linear SPP1 ssDNA[PMID 31876108]
   effectors: Phosphorylation of Ssb increases binding to single-stranded DNA in vitro almost 200-fold [PMID 16549871]
   modification: phosphorylated on Arg-76 [PMID 22517742]; phosphorylated on Tyr-82 by ptkA, dephosphorylated by ptpZ [PMID 16549871]
   localization: forms foci [PMID 21958350]; Nucleoid (Mid-cell) [PMID 16479537]
   essential: yes
- ssbB (BSU_36310): required for efficient genetic transformation
   product: single-strand DNA-binding protein
   reaction: binds and protects internalized foreign ssDNA [PMID 22373918]; RecA-ATP in concert with dprA and ssbA catalyzes DNA strand exchange, with ssbB as an accessory factor [PMID 25138221]
   effectors: phosphorylation strongly increases DNA-binding activity [PMID 16549871]
   modification: phosphorylated on Arg-55 [PMID 22517742]; phosphorylated on Tyr by ptkA, dephosphorylated by ptpZ [PMID 16549871]
   localization: localizes to cell poles in competent cells [PMID 16009133]; localizes to the DNA entry pole during transformation [PMID 22373918]; transiently localizes to the cell pole, and co-localizes with the DNA uptake machinery [PMID 17630974]
- topB (BSU_04260): control of DNA recombination, maintenance of genomic stability
   product: DNA topoisomerase III
   reaction: ATP-independent breakage of single-stranded DNA, followed by passage and rejoining (according to UniProt); binds to abasic and RNA base DNA lesions [PMID 37250769]
   effectors: RecQ controls Topo III (de)catenation activity [PMID 11497238, 10360177]
- xtmA (BSU_12570): phage DNA replication
   product: PBSX terminase (small subunit)
- xtmB (BSU_12580): phage DNA replication
   product: PBSX terminase (large subunit)
- yabA (BSU_00330): positioning of dnaA
   product: negative regulator of replication initiation
   reaction: negative control of replication initiation [PMID 12060778]; associates with the oriC region in a dnaA-dependent manner, this limits the amount of dnaA that can bind the oriC region [PMID 21895792]; YabA inhibits co-operative DNA binding by dnaA [PMID 21895792]; inhibits oligomerization and helix formation of dnaA [PMID 23909787]
   cofactors: Zinc [PMID 26615189]
   effectors: dnaN overexpression or release from the replisome decreases association of yabA with oriC, increases association of dnaA with oriC [PMID 21895792]
   modification: phosphorylated on Thr-71 by yabT [PMID 29619013]
   localization: forms foci in the midcell region, this depends on the interaction with dnaA and dnaN [PMID 26615189]; co-localizes with the origin region and replication forks throughout the cell cycle [PMID 28166228]

Parent categories: Information processing > Genetics
